Pathway figure: Schematic view of genes downregulated (green) and upregulated (red) in the biosynthesis and degradation pathway of cholesterol
Paper: Transcriptomic Response of Breast Cancer Cells MDA-MB-231 to Docosahexaenoic Acid: Downregulation of Lipid and Cholesterol Metabolism Genes and Upregulation of Genes of the Pro-Apoptotic ER-Stress Pathway. Benoît Chénais, et al. Int J Environ Res Public Health. 2020 May;17(10):3746. PMC7277693, Figure 5
Candidate Homo sapiens genes, from OCR of the figure and alias matching: HMGCS1, HMGCR, MSMO1, MVK, IDI1, DHCR24, FDFT1, DHCR7, LSS, CH25H
